MNXR119819: sn-1 acyl-lipid omega-3 desaturase (ferredoxin)

Reaction: a 1-linoleoyl 2-acyl-sn-glycerol 3-phosphate (MNXM147399) + 2 a reduced ferredoxin [iron-sulfur] cluster (MNXM169) + O2 (MNXM735438) = a 1-alpha-linolenoyl 2-acyl-sn-glycerol 3-phosphate (MNXM148703) + 2 an oxidized ferredoxin [iron-sulfur] cluster (MNXM178) + 2 H2O (WATER)
Not balanced or not checked.
EC numbers: 1.14.19.36 (sn-1 acyl-lipid omega-3 desaturase (ferredoxin))

The same reaction in each source database:
- MetaCyc RXN-16071: a 1-linoleoyl 2-acyl-sn-glycerol 3-phosphate + dioxygen + 2 a reduced ferredoxin [iron-sulfur] cluster + 2 H+ => a 1-alpha-linolenoyl 2-acyl-sn-glycerol 3-phosphate + 2 H2O + 2 an oxidized ferredoxin [iron-sulfur] cluster
